A biochemical reaction

[Equation]
2 Methanethiol + NAD+ <=> Dimethyl disulfide + NADH + H+

[Compounds]
NAD+ (C00003, C21H28N7O14P2)
NADH (C00004, C21H29N7O14P2)
H+ (C00080, H)
Methanethiol (C00409, CH4S)
Dimethyl disulfide (C08371, C2H6S2)

Name of this reaction: methanethiol:NAD+ oxidoreductase (dimethyl disulfide-forming)
KEGG reaction R12457

[Enzymes]
dissimilatory dimethyldisulfide reductase (EC 1.8.1.21)

[Cross-references]
RHEA: 59059
